Reaction: NAD+ + Glycochenodeoxycholic acid <-> NADH + H+ + 7alpha-Hydroxy-3-oxo-5-beta-cholanoyl glycinate (SABIO-RK)

Mesocricetus auratus: 3alpha-hydroxysteroid dehydrogenase (A-specific) (EC 1.1.1.213). Source: Demonstration of 3 alpha(17 beta)-hydroxysteroid dehydrogenase distinct from 3 alpha-hydroxysteroid dehydrogenase in hamster liver (PMID 2317205).
  - NAD+ + Glycochenodeoxycholic acid => H+ + 7alpha-Hydroxy-3-oxo-5-beta-cholanoyl glycinate + NADH; tissue liver; rate law Michaelis-Menten; pH 7.5, 25 °C; Km(Glycochenodeoxycholic acid) 7.5e-06 M, kcat 0.02 s^-1, concentration(Glycochenodeoxycholic acid) 8e-07 to 1.13e-05 M, concentration(NAD+) 0.002 M, kcat/Km(Glycochenodeoxycholic acid) 3333 M^-1 s^-1